Domoic acid (cpd09561) in ModelSEED biochemistry

formula C15H19NO6, charge -2, mass 308.0; SMILES C/C(=C/C=C/[C@@H](C)C(=O)[O-])[C@H]1C[NH2+][C@H](C(=O)[O-])[C@H]1CC(=O)[O-]; InChIKey VZFRNCSOCOPNDB-AOKDLOFSSA-L

Synonyms: (2S,3S,4S)-4-[(2Z,4E,6R)-6-carboxylatohepta-2,4-dien-2-yl]-3-(carboxylatomethyl)pyrrolidinium-2-carboxylate; (3S,4S)-4-[(2Z,4E,6R)-6-carboxyhepta-2,4-dien-2-yl]-3-(carboxymethyl)-L-proline; Domoic_acid; domoate

KEGG C13732; MetaCyc CPD-18737; ChEBI 167470

Formed in:
- H2O [inside] + ATP [inside] + Domoic acid [inside] => ADP [inside] + Phosphate [inside] + H+ [inside] + Domoic acid [outside] (rxn56159)
- Isodomoic acid A <=> Domoic acid (rxn59407)